# A11/b1 integrin
Type: complex
Organism: Homo sapiens
Identifier: SIGNOR-C168
Members: ITGB1, ITGA11

Curated causal relations that act on it:
ECM (stimulus) up-regulates A11/b1 integrin (complex).
  Evidence (PMID 30889378; Homo sapiens): Upon binding to the extracellular matrix (ECM), the integrins organize the cytoskeleton and activate intracellular signaling, regulating complex cellular behaviors, including survival, proliferation, migration, and various cell fate transitions

COL1A1 (Collagen alpha-1(I) chain) up-regulates the activity of A11/b1 integrin (complex) by binding.
  Evidence (PMID 12496264; Mus musculus, C2C12 cell): Modeling of the alpha I domain-collagen peptide complexes could partially explain the observed preference of different I domains for certain GFOGER sequence variations. In summary, our data indicate that the GFOGER sequence in fibrillar collagens is a common recognition motif used by alpha(1)beta(1), alpha(2)beta(1), and also alpha(11)beta(1) integrins.

COL1A2 (Collagen alpha-2(I) chain) up-regulates the activity of A11/b1 integrin (complex) by binding.
  Evidence (PMID 12496264; Mus musculus, C2C12 cell): Modeling of the alpha I domain-collagen peptide complexes could partially explain the observed preference of different I domains for certain GFOGER sequence variations. In summary, our data indicate that the GFOGER sequence in fibrillar collagens is a common recognition motif used by alpha(1)beta(1), alpha(2)beta(1), and also alpha(11)beta(1) integrins.

Kindlin (protein family: FERMT3, FERMT2, FERMT1) up-regulates the activity of A11/b1 integrin (complex) by binding.
  Evidence (PMID 29544897; Homo sapiens): Kindlins bind with β-integrin cytoplasmic tails and execute broad biological functions including directed cell migration, proliferation, differentiation and survival.

TLN1 (Talin-1) up-regulates the activity of A11/b1 integrin (complex) by binding.
  Evidence (PMID 19118207; Mus musculus, blood platelet): Over the past 10 years, the binding of talin to the cytoplasmic tail of integrin-β subunits has been established to have a key role in integrin activation. Binding of the phosphotyrosinebinding (PTB)-domain-like subdomain of the protein 4.1, ezrin, radixin, moesin (FERM) domain of talin to the conserved WxxxNP(I/L)Y motif of the β-integrin tail permits additional weaker interactions between talin and the membrane-proximal region of the tail that trigger integrin activation, probably through the disruption of inhibitory interactions between α- and β-subunit cytoplasmic tails.

DOK1 (Docking protein 1) down-regulates the activity of A11/b1 integrin (complex) by binding.
  Evidence (PMID 19118207; Homo sapiens): Integrins also bind to many PTBdomain-containing proteins (Calderwood et al., 2003) – including Dok1 and integrincytoplasmic-domain-associated protein 1 (ICAP1) – and these can compete with talin for binding to integrin and so can impair activation

ITGB1BP1 (Integrin beta-1-binding protein 1) down-regulates the activity of A11/b1 integrin (complex) by binding.
  Evidence (PMID 19118207; Homo sapiens): Integrins also bind to many PTBdomain-containing proteins (Calderwood et al., 2003) – including Dok1 and integrincytoplasmic-domain-associated protein 1 (ICAP1) – and these can compete with talin for binding to integrin and so can impair activation

ITGA11 (Integrin alpha-11) is a component of A11/b1 integrin (complex).
  Evidence (PMID 16988024): Integrins are one of the major families of cell adhesion receptors (Humphries, 2000; Hynes, 2002). All integrins are non-covalently-linked, heterodimeric molecules containing an α and a β subunit. Both subunits are type I transmembrane proteins, containing large extracellular domains and mostly short cytoplasmic domains (Springer and Wang, 2004; Arnaout et al., 2005). Mammalian genomes contain 18 α subunit and 8 β subunit genes, and to date 24 different α,β combinations have been identified at the protein level. Although some subunits only appear in a single heterodimer, twelve integrins contain the β1 subunit, and five contain αV.

ITGB1 (Integrin beta-1) is a component of A11/b1 integrin (complex).
  Evidence (PMID 16988024): Integrins are one of the major families of cell adhesion receptors (Humphries, 2000; Hynes, 2002). All integrins are non-covalently-linked, heterodimeric molecules containing an α and a β subunit. Both subunits are type I transmembrane proteins, containing large extracellular domains and mostly short cytoplasmic domains (Springer and Wang, 2004; Arnaout et al., 2005). Mammalian genomes contain 18 α subunit and 8 β subunit genes, and to date 24 different α,β combinations have been identified at the protein level. Although some subunits only appear in a single heterodimer, twelve integrins contain the β1 subunit, and five contain αV.